FAH: innate immunity interactions
Curated in InnateDB. Organism: Homo sapiens.

FAH interacts with EGR1 (physical association; FAH dna). chromatin immunoprecipitation assay, prostate cancer cell line, PMID 19032775